EC 2.5.1.88: trans,polycis-polyprenyl diphosphate synthase [(2Z,6E)-farnesyl diphosphate specific]

Class: Transferases (EC 2.-.-.-) > Transferring alkyl or aryl groups, other than methyl groups (EC 2.5.-.-) > Transferring alkyl or aryl groups, other than methyl groups (EC 2.5.1.-)
Reaction catalysed:
- (2Z,6E)-farnesyl diphosphate + 9 isopentenyl diphosphate = di-trans,nona-cis-dodecaprenyl diphosphate + 9 diphosphate
- (2Z,6E)-farnesyl diphosphate + 10 isopentenyl diphosphate = di-trans,deca-cis-tridecaprenyl diphosphate + 10 diphosphate
- (2Z,6E)-farnesyl diphosphate + 11 isopentenyl diphosphate = di-trans,undeca-cis-tetradecaprenyl diphosphate + 11 diphosphate
Rhea reactions: (2Z,6E)-farnesyl diphosphate + 9 isopentenyl diphosphate = di-trans,nona-cis-dodecaprenyl diphosphate + 9 diphosphate (RHEA:27602); (2Z,6E)-farnesyl diphosphate + 10 isopentenyl diphosphate = di-trans,deca-cis-tridecaprenyl diphosphate + 10 diphosphate (RHEA:27614); (2Z,6E)-farnesyl diphosphate + 11 isopentenyl diphosphate = di-trans,undeca-cis-tetradecaprenyl diphosphate + 11 diphosphate (RHEA:27618)
Comments:
- Highest activity with (2Z,6E)-farnesyl diphosphate as allylic substrate.
- Broad product specificity with the major product being dodecaprenyl diphosphate.
- Synthesizes even C70 prenyl diphosphate as the maximum chain-length product.
Cofactors recorded on its proteins: Mg(2+) (1)

Swiss-Prot proteins (1 in 1 organisms):
- Thermobifida fusca (strain YX): Tfu_0853 (Q47RM6)
